Possible Homo sapiens genes, matched automatically to the figure's text: SMAD2, MDM2, PCNA
Possible Mus musculus genes, matched automatically to the figure's text: oh, Smad2, Mdm2, Pcna

Caption: The effect of corilagin on the TGF-β signaling pathway in ovarian cancer.
Paper: Corilagin in Cancer: A Critical Evaluation of Anticancer Activities and Molecular Mechanisms. Ashutosh Gupta, et al. Molecules. 2019 Sep;24(18):3399. PMC6767293, F4
Pathway figure: Effect of corilagin on the TGFB signaling pathway in ovarian cancer
